Slc25a1: innate immunity interactions
Curated in InnateDB. Organism: Mus musculus.

Complex of 291 interactors (physical association; G3bp1 rna, Mug1 rna, Sepsecs rna, Kif24 rna, Rtn3 rna, Tmem210 rna, Bpifb5 rna, Bcas1 rna, Mamld1 rna, 4933411K16Rik rna, Mfge8 rna, Tead3 rna, Cope rna, P4htm rna, Dnttip1 rna, Rab11fip2 rna, Dnajc10 rna, Src rna, Fbxo28 rna, Fstl4 rna, Mrpl15 rna, Zc3h10 rna, Mob3b rna, Mt4 rna, Bdkrb1 rna, Hmox1 rna, 6030452D12Rik rna, Ubr3 rna, Ikbke rna, Ctnna1 rna, Dcaf7 rna, Kndc1 rna, Camk1g rna, Dcaf5 rna, Hira rna, Ranbp2 rna, Kpnb1 rna, Mink1 rna, BC025446 rna, 1700019G17Rik rna, Ddx17 rna, Taar9 rna, Pgf rna, Mapk8ip2 rna, Rps2 rna, Slc25a4 rna, Chid1 rna, Slc25a1 rna, Pycrl rna, Tmprss3 rna, Gm6460 rna, Draxin rna, Tnxb rna, Fus rna, Rangap1 rna, Stk17b rna, Gtpbp6 rna, Fgfr4 rna, Miox rna, 2310061C15Rik rna, Tnrc6c rna, Nlrc5 rna, Epn1 rna, Dlst rna, Neu1 rna, Asb13 rna, Rere rna, Luc7l2 rna, Srsf1 rna, Ccnc rna, Ebf4 rna, Chd4 rna, Mknk2 rna, Hadh rna, Scarf2 rna, 2310036O22Rik rna, Acsf2 rna, Cxcr4 rna, Ddi2 rna, Mtch2 rna, Zfp692 rna, Ifngr2 rna, March6 rna, Rundc3a rna, Snhg3 rna, Kpna2 rna, Sox15 rna, BC005537 rna, Hdac10 rna, Pcsk7 rna, Npm3 rna, Pfkl rna, Gabarap rna, Serpina10 rna, Ddx51 rna, Sdk2 rna, Csnk1g2 rna, Pi4ka rna, Rnf115 rna, Sumo3 rna, Gnpat rna, Masp2 rna, Tbrg4 rna, Vamp2 rna, Sdf2l1 rna, Alg9 rna, Cth rna, Parvg rna, Tssk5 rna, Sh3rf1 rna, Zranb2 rna, Sec24c rna, Recql5 rna, Psmd6 rna, Parl rna, Rsl24d1 rna, Rnf5 rna, Mdn1 rna, Rab4b rna, Rexo1 rna, Thumpd3 rna, Atp13a2 rna, Pou2af1 rna, Timm23 rna, Chd3 rna, Tmbim6 rna, Ifrd2 rna, Srsf5 rna, Gnas rna, Smg5 rna, Hnrnpab rna, Mal rna, Pex19 rna, Srpr rna, Rnf4 rna, Olfr1163 rna, Traf2 rna, Bap1 rna, Aspa rna, Shisa5 rna, Acaca rna, Ddx50 rna, Olfr684 rna, Rbx1 rna, Coq6 rna, Dtnb rna, Eif4g1 rna, Morc2a rna, Opn5 rna, Anapc2 rna, Lrrc33 rna, Rabggtb rna, Pdia6 rna, Tcf3 rna, Glt8d1 rna, Wdr61 rna, Inhbb rna, Adnp2 rna, Ilf3 rna, Ubp1 rna, Ranbp3 rna, R3hdm1 rna, Mcm7 rna, Xrn2 rna, Hiat1 rna, Mcm4 rna, Pa2g4 rna, P2rx4 rna, Dand5 rna, Slc29a1 rna, Elovl1 rna, Ccna2 rna, Rbm38 rna, Dtymk rna, Appbp2 rna, ORF61 rna, Mef2d rna, Mkrn1 rna, Tkt rna, Ddx49 rna, Dgkz rna, Amy1 rna, Nat10 rna, Ankzf1 rna, Cabin1 rna, Ptp4a2 rna, Lactb2 rna, Pml rna, Imp3 rna, Polr2d rna, Bst2 rna, Emd rna, 2010204K13Rik rna, D4Wsu53e rna, Lrrc71 rna, Rcl1 rna, Arhgap23 rna, Ahcy rna, Bhlhe40 rna, Cyb5r1 rna, Bag3 rna, Ivns1abp rna, Lphn1 rna, Ak2 rna, Spcs3 rna, Tug1 rna, Nedd8 rna, B4galt1 rna, Pitpnm2 rna, 2410001C21Rik rna, Actc1 rna, Rasal1 rna, Rnf123 rna, TDPOZ1 rna, 1300001I01Rik rna, Xrcc6bp1 rna, Rer1 rna, Cyb5b rna, Pcnp rna, Stmn1 rna, Nup62 rna, Gna11 rna, Ncapd2 rna, Dpp7 rna, Vipas39 rna, Arfgap1 rna, Cd72 rna, Mll2 rna, Klhdc2 rna, Mll3 rna, Rmnd1 rna, 2810008D09Rik rna, Wdr77 rna, Slc35c2 rna, Tlk2 rna, Pdcd6 rna, Irf3 rna, Rgl2 rna, Rrnad1 rna, Clk1 rna, BC005624 rna, Zcchc17 rna, Fermt3 rna, Dync1li1 rna, Ing4 rna, Ace rna, Mettl22 rna, Tef rna, Dnaja3 rna, Pafah1b3 rna, Pdcd11 rna, Atp2a1 rna, Sall1 rna, Ctsa rna, Atg4d rna, Rbm6 rna, Slc25a12 rna, Psmb7 rna, Dctn2 rna, Ino80 rna, Chtop rna, Fbxl3 rna, Bmi1 rna, Csnk1d rna, Arl1 rna, Clcn4-2 rna, Tuba3a rna, Oxct1 rna, Trim25 rna, Tbc1d23 rna, Pnp rna, Mbtd1 rna, Trim11 rna, Akt3 rna, Kif1c rna, Prpsap1 rna, Smap2 rna, Larp1 rna, Olfr456 rna, Supt4h1 rna, Spata2 rna, Uhrf1bp1l rna, Sae1 rna). rna immunoprecipitation, B cell, spleen, PMID 23553835